Epn2 (MGI:MGI:1333766)
Organism: Mus musculus
Type: Gene Ontology causal activity model

Annotated activities:
- Epn2 acts causally upstream of or within embryonic organ development [PMID 19666558]
- Epn2 acts causally upstream of or within in utero embryonic development [PMID 19666558]
- Epn2 acts causally upstream of or within Notch signaling pathway [PMID 19666558]